Relations between molecules in a Homo sapiens pathway from INOH.
The pairs below are inferred automatically from reactions and complexes. Any citations are for those, not for the pair itself. Where INOH names a whole class, such as kinases, every member is listed, tested or not.

- Each of acetoacetyl-CoA, coenzyme A, acetyl-CoA is consumed under control of ACAT1, ACAT2.
- Each of acetoacetyl-CoA, coenzyme A is used to produce acetyl-CoA.
- acetyl-CoA is used to produce acetoacetyl-CoA, coenzyme A.
- Each of ACAT1, ACAT2 controls production of acetoacetyl-CoA, acetyl-CoA, coenzyme A.
- acetoacetyl-CoA reacts with coenzyme A.

Genes (2): ACAT1, ACAT2
Small molecules (3): acetoacetyl-CoA; acetyl-CoA; coenzyme A

Pathway: 2 Acetyl-CoA = CoA + Acetoacetyl-CoA ( Citrate cycle )